One subsystem of iCHOv1, a genome-scale metabolic model of Cricetulus griseus: 33 reactions and 29 genes.

1. N-acetylgalactosamine kinase, EC 2.7.1.162, 2.7.1.157
   N-Acetyl-D-galactosamine + ATP => N-Acetyl-D-galactosamine 1-phosphate + ADP + H+  (cytosol)
   Genes: Galk2
   KEGG R08967; MetaNetX MNXR95241

2. UDP-N-acetylgalactosamine diphosphorylase, EC 2.7.7.83
   N-Acetyl-D-galactosamine 1-phosphate + H+ + UTP => Diphosphate + UDP-N-acetyl-D-galactosamine  (cytosol)
   Genes: Uap1 or Uap1l1
   KEGG R10183; MetaNetX MNXR105031

3. UDP-N-acetylglucosamine 4-epimerase, EC 5.1.3.7, 5.1.3.2
   UDP-N-acetyl-D-glucosamine <=> UDP-N-acetyl-D-galactosamine  (cytosol)
   Genes: LOC100759306
   KEGG R00418; MetaNetX MNXR105027

4. N-acetylgalactosamine kinase (ITP)
   N-Acetyl-D-galactosamine + ITP => N-Acetyl-D-galactosamine 1-phosphate + H+ + IDP  (cytosol)
   MetaNetX MNXR95242

5. N-Acetylneuraminate 9-phosphate pyruvate-lyase (pyruvate-phosphorylating)
   H2O + D-Mannose 6-phosphate + Phosphoenolpyruvate => 2-keto-3-deoxy-D-glycero-D-galactononic acid 9-phosphate + Phosphate  (cytosol)
   Genes: Nans
   MetaNetX MNXR95289

6. 2-keto-3deoxy-D-glycero-D-galactononic acid phosphohydrolase
   H2O + 2-keto-3-deoxy-D-glycero-D-galactononic acid 9-phosphate => 2-keto-3-deoxy-D-glycero-D-galactononic acid + Phosphate  (cytosol)
   MetaNetX MNXR100931

7. CHTNASE
   Chtn c + 2 H2O => 3 N-Acetyl-D-glucosamine  (cytosol)
   Genes: Chit1 or LOC100760661
   MetaNetX MNXR96717

8. N-acetylglucosamine 2-epimerase, EC 5.1.3.8
   N-Acetyl-D-glucosamine <=> N-Acetyl-D-mannosamine  (cytosol)
   Genes: LOC100753186
   KEGG R01207; MetaNetX MNXR95247

9. N-Acetylneuraminate lyase, EC 4.1.3.3
   N-Acetylneuraminate <=> N-Acetyl-D-mannosamine + Pyruvate  (cytosol)
   Genes: Npl
   Rhea 23297, 23298; KEGG R01811; MetaNetX MNXR95296

10. N-acetyl-D-mannosamine kinase, EC 2.7.1.60
   N-Acetyl-D-mannosamine + ATP => N-Acetyl-D-mannosamine 6-phosphate + ADP + H+  (cytosol)
   Genes: Gne or Nagk
   Rhea 25253, 25256; KEGG R02705; MetaNetX MNXR95805

11. N-Acetylneuraminate 9-phosphate pyruvate-lyase (pyruvate-phosphorylating), EC 2.5.1.57
   N-Acetyl-D-mannosamine 6-phosphate + H2O + Phosphoenolpyruvate => N-Acetylneuraminate 9-phosphate + Phosphate  (cytosol)
   Genes: Nans
   MetaNetX MNXR95288

12. N-Acetylneuraminate 9-phosphate phosphohydrolase, EC 3.1.3.29
   N-Acetylneuraminate 9-phosphate + H2O => N-Acetylneuraminate + Phosphate  (cytosol)
   Genes: Nanp
   MetaNetX MNXR95290

13. CTP:N-acylneuraminate cytidylyltransferase, EC 2.7.7.43
   N-Acetylneuraminate + CTP => CMP-N-acetylneuraminate + Diphosphate  (cytosol)
   Genes: Cmas
   KEGG R01117; MetaNetX MNXR95295

14. CMP-N-acetylneuraminate monooxygenase, NADH
   CMP-N-acetylneuraminate + H+ + NADPH + O2 => CMP-N-glycoloylneuraminate + H2O + NADP+  (cytosol)
   Genes: Cmah
   MetaNetX MNXR96439

15. CMP-N-acetylneuraminate monooxygenase, NADPH, EC 1.14.18.2
   CMP-N-acetylneuraminate + H+ + NADH + O2 => CMP-N-glycoloylneuraminate + H2O + NAD+  (cytosol)
   Genes: Cmah
   MetaNetX MNXR96440

16. N-acetylglucosamine kinase, EC 2.7.1.59
   N-Acetyl-D-glucosamine + ATP => N-Acetyl-D-glucosamine 6-phosphate + ADP + H+  (cytosol)
   Genes: Nagk
   Rhea 17420, 17418; KEGG R01201; MetaNetX MNXR95249

17. Phosphoacetylglucosamine mutase, EC 5.4.2.3
   N-Acetyl-D-glucosamine 6-phosphate <=> N-Acetyl-D-glucosamine 1-phosphate  (cytosol)
   Genes: Pgm3
   MetaNetX MNXR95250

18. UDP-N-acetylglucosamine diphosphorylase, EC 2.7.7.23
   N-Acetyl-D-glucosamine 1-phosphate + H+ + UTP => Diphosphate + UDP-N-acetyl-D-glucosamine  (cytosol)
   Genes: Uap1 or Uap1l1
   MetaNetX MNXR105033

19. UDP-N-acetyl-D-glucosamine 2-epimerase (Hydrolysis), EC 5.1.3.7, 5.1.3.14, 3.2.1.183
   H2O + UDP-N-acetyl-D-glucosamine => N-Acetyl-D-mannosamine + H+ + UDP  (cytosol)
   Genes: Gne
   Rhea 30683, 30686; KEGG R00414; MetaNetX MNXR105025

20. N-acetylglucosamine-6-phosphate deacetylase, EC 3.5.1.25
   N-Acetyl-D-glucosamine 6-phosphate + H2O => Acetate + D-Glucosamine 6-phosphate  (cytosol)
   Genes: Amdhd2
   Rhea 22936, 22938; KEGG R02059; MetaNetX MNXR95528

21. N acetylglucosamine 6 phosphate synthase, EC 2.3.1.4
   Acetyl-CoA + D-Glucosamine 6-phosphate => N-Acetyl-D-glucosamine 6-phosphate + CoA + H+  (cytosol)
   Genes: Gnpnat1
   Rhea 10292, 10295; KEGG R02058; MetaNetX MNXR95248

22. Glucosamine-6-phosphate deaminase, EC 3.5.99.6
   D-Glucosamine 6-phosphate + H2O => D-Fructose 6-phosphate + Ammonium  (cytosol)
   Genes: Gnpda2 or Gnpda1
   KEGG R00765; MetaNetX MNXR99905

23. Glutamine-fructose-6-phosphate transaminase, EC 2.6.1.16
   D-Fructose 6-phosphate + L-Glutamine => D-Glucosamine 6-phosphate + L-Glutamate  (cytosol)
   Genes: Gfpt2
   MetaNetX MNXR100107

24. Chitinase, extracellular
   Chtn c + 2 H2O => 3 N-Acetyl-D-glucosamine  (extracellular space)
   Genes: LOC100760661
   MetaNetX MNXR96717

25. CMP sialic acid synthase, nuclear, EC 2.7.7.43
   N-Acetylneuraminate + CTP => CMP-N-acetylneuraminate + Diphosphate  (nucleus)
   Genes: Cmas
   KEGG R01117; MetaNetX MNXR95295

26. Hexokinase (D-glucosamine:ATP), EC 2.7.1.1, 2.7.1.8
   ATP + D-Glucosamine => ADP + D-Glucosamine 6-phosphate + H+  (cytosol)
   Genes: Gck or Hk1 or Hk2 or Hk3 or Hkdc1
   Rhea 10950, 10949; KEGG R01961; MetaNetX MNXR100613

27. UDP-N-acetyl-D-glucosamine 2-epimerase Aminosugars metabolism EC:5.1.3.14, EC 5.1.3.7, 3.2.1.183
   H2O + UDP-N-acetyl-D-glucosamine => N-Acetyl-D-mannosamine + H+ + UDP  (endoplasmic reticulum)
   Rhea 30683, 30686; KEGG R00414; MetaNetX MNXR105025

28. Glycolysis / Glyconeogenesis EC:2.7.1.1
   D-Glucosamine + ITP => D-Glucosamine 6-phosphate + H+ + IDP  (cytosol)
   KEGG R01964; MetaNetX MNXR105330

29. Glycolysis / Glyconeogenesis EC:2.7.1.1
   DATP + D-Glucosamine => DADP + D-Glucosamine 6-phosphate + H+  (cytosol)
   KEGG R01965; MetaNetX MNXR105331

30. GDP-L-fucose:NADP+ 4-oxidoreductase (3,5-epimerizing) Fructose and mannose metabolism EC:1.1.1.271
   GDP-4-dehydro-6-deoxy-D-mannose + H+ + NADH => GDP-L-fucose + NAD+  (cytosol)
   MetaNetX MNXR105384

31. EC:3.2.1.14
   2 Chtn c + H2O => 3 Chitobiose  (extracellular space)
   MetaNetX MNXR138950

32. Transport reaction
   Chitobiose [extracellular space] => Chitobiose [lysosome]
   Rhea 35051, 35054; MetaNetX MNXR96716

33. Beta-N-acetylhexosaminidase Aminosugars metabolism EC:3.2.1.52
   Chitobiose + H2O => 2 N-Acetyl-D-glucosamine  (lysosome)
   Genes: (Hexa and LOC100756663) or (Hexa and LOC100766960) or (Hexa and LOC100756951)
   Rhea 30672, 30673; KEGG R00022, R06141; MetaNetX MNXR95628

Genes: Galk2, LOC100753186, Gnpnat1, Nagk, Pgm3, Nans, Nanp, Npl, Amdhd2, Gne, Chit1, LOC100760661, Cmas, Cmah, Gnpda2, Gnpda1, Gfpt2, Gck, Hk1, Hk2, Hk3, Hkdc1, LOC100759306, Uap1, Uap1l1, Hexa, LOC100756663, LOC100766960, LOC100756951

Subsystem: AMINOSUGAR METABOLISM